N,N'-diacetylchitobiosyldiphosphodolichol (Homo sapiens): relations recorded in HumanCyc
These relations were computed from reaction records, so a cited paper may support only one of the underlying steps.

N,N'-diacetylchitobiosyldiphosphodolichol is produced from N-acetyl-D-glucosaminyldiphosphodolichol; UDP-N-acetyl-alpha-D-glucosamine(2-).
N,N'-diacetylchitobiosyldiphosphodolichol is used to produce beta-D-mannosyldiacetylchitobiosyldiphosphodolichol.
N,N'-diacetylchitobiosyldiphosphodolichol reacts with GDP-alpha-D-mannose(2-).